Organism: Homo sapiens

Regulation collected from pathway and interaction resources:
SUMF1 (Formylglycine-generating enzyme) activates [this gene product] [HINT, Wang; PMID 15962010, 33961781]
FOXP3 (Forkhead box protein P3) regulates transcription of [this gene product] [HTRIdb; PMID 20554955]

Intercellular roles and location: intracellular

Target: IDS
Identifier: P22304
Protein name: Iduronate 2-sulfatase